Medroxalol hydrochloride (USAN)
KEGG drug D04889

Properties
  Formula: C20H24N2O5. HCl
  Exact mass: 408.1452
  Mol weight: 408.8759

Efficacy
  Antihypertensive

Targets
  ADRB

Pathways of the targets
  Neuroactive ligand-receptor interaction (hsa04080)
  Adrenergic signaling in cardiomyocytes (hsa04261)

Interactions
  Drug interaction

Class
  Cardiovascular agent
  DG01466  Adrenergic receptor antagonist
  DG01464  beta-Adrenergic receptor antagonist
  DG01461  beta1-Adrenergic receptor antagonist
  DG01462  beta2-Adrenergic receptor antagonist
  DG01463  beta3-Adrenergic receptor antagonist
  DG01465  alpha-Adrenergic receptor antagonist
  DG01457  alpha1-Adrenergic receptor antagonist

Classification
  Target-based classification of drugs > G Protein-coupled receptors > Rhodopsin family > Adrenaline > ADRB

Comment
  Chemical structure group: DG01317

Cross-references
  CAS: 70161-10-3
  PubChem: 47206653
  ChEMBL: CHEMBL1203104
  LigandBox: D04889
  NIKKAJI: J290.719D
